One subsystem of e_coli_core, a genome-scale metabolic model of Escherichia coli str. K-12 substr. MG1655: 8 reactions and 11 genes.

1. Ribose-5-phosphate isomerase, EC 5.3.1.6
   Alpha-D-Ribose 5-phosphate <=> D-Ribulose 5-phosphate  (cytosol)
   Genes: rpiA or rpiB

2. Ribulose 5-phosphate 3-epimerase, EC 5.1.3.1
   D-Ribulose 5-phosphate <=> D-Xylulose 5-phosphate  (cytosol)
   Genes: rpe or sgcE

3. Transketolase, EC 2.2.1.1
   Alpha-D-Ribose 5-phosphate + D-Xylulose 5-phosphate <=> Sedoheptulose 7-phosphate + Glyceraldehyde 3-phosphate  (cytosol)
   Genes: tktA or tktB

4. Transaldolase, EC 2.2.1.2
   Sedoheptulose 7-phosphate + Glyceraldehyde 3-phosphate <=> D-Erythrose 4-phosphate + D-Fructose 6-phosphate  (cytosol)
   Genes: talA or talB

5. Transketolase, EC 2.2.1.1
   D-Xylulose 5-phosphate + D-Erythrose 4-phosphate <=> D-Fructose 6-phosphate + Glyceraldehyde 3-phosphate  (cytosol)
   Genes: tktA or tktB

6. Glucose 6-phosphate dehydrogenase, EC 1.1.1.363, 1.1.1.49
   Nicotinamide adenine dinucleotide phosphate + D-Glucose 6-phosphate <=> H+ + Nicotinamide adenine dinucleotide phosphate - reduced + 6-phospho-D-glucono-1,5-lactone  (cytosol)
   Genes: zwf

7. 6-phosphogluconolactonase, EC 3.1.1.31
   H2O + 6-phospho-D-glucono-1,5-lactone => H+ + 6-Phospho-D-gluconate  (cytosol)
   Genes: pgl

8. Phosphogluconate dehydrogenase, EC 1.1.1.351, 1.1.1.44
   Nicotinamide adenine dinucleotide phosphate + 6-Phospho-D-gluconate => Nicotinamide adenine dinucleotide phosphate - reduced + D-Ribulose 5-phosphate + CO2  (cytosol)
   Genes: gnd

Subsystem: Pentose Phosphate Pathway